EC 4.1.1.116: D-ornithine/D-lysine decarboxylase (BRENDA)

Protein in Salmonella enterica subsp. enterica serovar Typhimurium: dokD (Q8ZNC4) (dokD (Q8ZNC4): Salmonella enterica subsp. enterica serovar Typhimurium strain LT2) [Phillips 2017]; studied in [Phillips 2019]
Reaction and mechanism in Salmonella enterica subsp. enterica serovar Typhimurium: D-lysine = cadaverine + CO2 ((1)) [Phillips 2017]; D-ornithine = putrescine + CO2 ((2)) [Phillips 2017]
Natural substrates and products in Salmonella enterica subsp. enterica serovar Typhimurium: D-ornithine -> putrescine + CO2 [Phillips 2017]
Substrates and products in Salmonella enterica subsp. enterica serovar Typhimurium: D-lysine -> cadaverine + CO2 [Phillips 2017, Phillips 2019]; enzyme product identification by NMR and mass spectrometry. The D-lysine substrate is preferred over D-ornithine. pH-Indicator-based enzyme assay. No activity with D-arginine, L-arginine, L-lysine, or L-ornithine, and no activity with DL-2,4-diaminopropionic acid, D-methionine, D-leucine, D-glutamine, D-asparagine, D-phenylalanine, and D-valine. Transamination or decarboxylation-dependent transamination occurs with D-arginine to form pyridoxamine-5'-phosphate and inactive enzyme [Phillips 2017]; the protein coded by STM2360 has a catalytic activity as a D-ornithine/D-lysine decarboxylase (DOKDC), it is specific for D-amino acids. The reaction products, cadaverine and putrescine, respectively, are identified by NMR and mass spectrometry. The substrate specificity of enzyme DOKDC is D-lysine before D-ornithine. STM2358, located in the same operon, has ornithine racemase activity. Phenol red assay [Phillips 2017]; D-ornithine -> putrescine + CO2 [Phillips 2019]
Cofactors in Salmonella enterica subsp. enterica serovar Typhimurium: pyridoxal 5'-phosphate [Phillips 2017, Phillips 2019]; pyridoxal 5'-phosphate (dependent on) [Phillips 2017]
KM in Salmonella enterica subsp. enterica serovar Typhimurium: kinetics for both D-lysine and D-ornithine are distinctly sigmoid, strong cooperative behaviour suggesting that there may be an allosteric site for effectors and/or oligomeric equilibria which affect activity, kinetic analysis, overview [Phillips 2017]; the kinetics for both D-lysine and D-ornithine are distinctly sigmoid, with n of about 3. The kinetic data is analyzed by fitting to the Hill equation [Phillips 2017]; 4.12 mM for D-ornithine (pH 7.0, 37°C, recombinant enzyme) [Phillips 2017]; 4.13 mM for D-ornithine (pH 7.0, 25°C, recombinant His-tagged enzyme) [Phillips 2017]; 7.32 mM for D-Lysine (pH 7.0, 37°C, recombinant enzyme) [Phillips 2017]; 7.32 mM for D-Lysine (pH 7.0, 25°C, recombinant His-tagged enzyme) [Phillips 2017]
kcat in Salmonella enterica subsp. enterica serovar Typhimurium: 1.8 s-1 for D-ornithine (pH 7.0, 37°C, recombinant enzyme) [Phillips 2017]; 1.8 s-1 for D-ornithine (pH 7.0, 25°C, recombinant His-tagged enzyme) [Phillips 2017]; 4.4 s-1 for D-Lysine (pH 7.0, 37°C, recombinant enzyme) [Phillips 2017]; 4.4 s-1 for D-Lysine (pH 7.0, 25°C, recombinant His-tagged enzyme) [Phillips 2017]
kcat/KM in Salmonella enterica subsp. enterica serovar Typhimurium: 0.44 mM-1 s-1 for D-ornithine (pH 7.0, 37°C, recombinant enzyme) [Phillips 2017]; 0.6 mM-1 s-1 for D-Lysine (pH 7.0, 37°C, recombinant enzyme) [Phillips 2017]
Function in Salmonella enterica subsp. enterica serovar Typhimurium: evolution (the amino acid sequence of STM2360 shows significant similarity (about 30% identity) to diaminopimelate decarboxylase (DapDC), a fold III pyridoxal 5'-phosphate (PLP) dependent enzyme involved in L-lysine biosynthesis. Homologues of STM2360 with high sequence identity (over 80%) are found in other common enterobacteria, including species of Klebsiella, Citrobacter, Vibrio, and Hafnia, as well as Clostridium in the Firmicutes, and Pseudomonas) [Phillips 2017]; evolution (the amino acid sequence of STM2360 shows significant similarity (about 30% identity) to diaminopimelate decarboxylase (DapDC, EC 4.1.1.20), a fold III pyridoxal-5'-phosphate (PLP) dependent enzyme involved in L-lysine biosynthesis. STM2358, located in the same operon, has ornithine racemase activity. This suggests that the physiological substrate of the decarboxylase and the operon is ornithine. STM2360 is annotated as encoding a second DapDC in Salmonella typhimurium LT2, although it is unable to complement lysine auxotrophy in a lysA mutant) [Phillips 2017]; physiological function (the physiological substrate of the decarboxylase (and the operon) is ornithine. No role of DOKDC in relief of acid stress, but the enzyme enzyme plays an important role in microbial metabolism) [Phillips 2017]
Expression in Salmonella enterica subsp. enterica serovar Typhimurium: levels of STM2360 transcripts are low and uninduced under all of the environmental conditions tested [Phillips 2017]; up-regulated (gene STM2361 is transcribed divergently from gene STM2360 and encodes a bEBP, which given its proximity, is likely responsible for activating transcription of the STM2360 operon. Transcription of STM2361 is induced 13fold by acid shock (exposure of the cells to pH 3 for 10 min) and 3fold by bile shock) [Phillips 2017]
pH optimum in Salmonella enterica subsp. enterica serovar Typhimurium: 6.5-8 [Phillips 2017]; 7 (assay at) [Phillips 2017]
Temperature optimum in Salmonella enterica subsp. enterica serovar Typhimurium: 25 °C (assay at) [Phillips 2017]; 37 °C (assay at) [Phillips 2017]
Crystal structure in Salmonella enterica subsp. enterica serovar Typhimurium: structure at 1.72 A resolution. The pyridoxal 5'-phosphate-binding lysine is located on the re-face of the pyridoxal 5'-phosphate [Phillips 2019]
Cloning in Salmonella enterica subsp. enterica serovar Typhimurium: gene STM2360, DNA and amino acid sequence determination and analysis, sequence comparisons, recombinant expression of His-tagged enzyme in Escherichia coli strain BL21(DE3), the enzyme is unable to complement lysine auxotrophy in a lysA mutant [Phillips 2017]; gene STM2360, located in a small operon of undetermined function in Salmonella enterica serovar Typhimurium LT2, DNA and amino acid sequence determination and analysis, recombinant overexpression of C-terminally His-tagged enzyme in Escherichia coli strain BL21(DE3) [Phillips 2017]
Purification in Salmonella enterica subsp. enterica serovar Typhimurium: recombinant C-terminally His-tagged enzyme from Escherichia coli strain BL21(DE3) by nickel affinity chromatography and ultrafiltration [Phillips 2017]; recombinant His-tagged enzyme from Escherichia coli strain BL21(DE3) by nickel affinity chromatography [Phillips 2017]
Names used in Salmonella enterica subsp. enterica serovar Typhimurium: D-Orn/D-Lys decarboxylase [Phillips 2017]; D-ornithine/D-lysine decarboxylase [Phillips 2017]; dokD (proposed gene name) [Phillips 2017]; DOKDC [Phillips 2017, Phillips 2019]; STM2360 [Phillips 2017]

Protein in Salmonella enterica subsp. enterica serovar Typhimurium LT2: dokD (Q8ZNC4) (Salmonella enterica subsp. enterica serovar Typhimurium strain LT2) [Phillips 2017]
Natural substrates and products in Salmonella enterica subsp. enterica serovar Typhimurium LT2: D-ornithine -> putrescine + CO2 [Phillips 2017]
Substrates and products in Salmonella enterica subsp. enterica serovar Typhimurium LT2: D-lysine -> cadaverine + CO2 [Phillips 2017]; enzyme product identification by NMR and mass spectrometry. The D-lysine substrate is preferred over D-ornithine. pH-Indicator-based enzyme assay. No activity with D-arginine, L-arginine, L-lysine, or L-ornithine, and no activity with DL-2,4-diaminopropionic acid, D-methionine, D-leucine, D-glutamine, D-asparagine, D-phenylalanine, and D-valine. Transamination or decarboxylation-dependent transamination occurs with D-arginine to form pyridoxamine-5'-phosphate and inactive enzyme [Phillips 2017]; the protein coded by STM2360 has a catalytic activity as a D-ornithine/D-lysine decarboxylase (DOKDC), it is specific for D-amino acids. The reaction products, cadaverine and putrescine, respectively, are identified by NMR and mass spectrometry. The substrate specificity of enzyme DOKDC is D-lysine before D-ornithine. STM2358, located in the same operon, has ornithine racemase activity. Phenol red assay [Phillips 2017]

Protein in Salmonella enterica subsp. enterica serovar Typhimurium LT2 / SGSC1412 / ATCC 700720: dokD (Q8ZNC4) [Phillips 2017]
Natural substrates and products in Salmonella enterica subsp. enterica serovar Typhimurium LT2 / SGSC1412 / ATCC 700720: D-ornithine -> putrescine + CO2 [Phillips 2017]
Substrates and products in Salmonella enterica subsp. enterica serovar Typhimurium LT2 / SGSC1412 / ATCC 700720: D-lysine -> cadaverine + CO2 [Phillips 2017]; enzyme product identification by NMR and mass spectrometry. The D-lysine substrate is preferred over D-ornithine. pH-Indicator-based enzyme assay. No activity with D-arginine, L-arginine, L-lysine, or L-ornithine, and no activity with DL-2,4-diaminopropionic acid, D-methionine, D-leucine, D-glutamine, D-asparagine, D-phenylalanine, and D-valine. Transamination or decarboxylation-dependent transamination occurs with D-arginine to form pyridoxamine-5'-phosphate and inactive enzyme [Phillips 2017]; the protein coded by STM2360 has a catalytic activity as a D-ornithine/D-lysine decarboxylase (DOKDC), it is specific for D-amino acids. The reaction products, cadaverine and putrescine, respectively, are identified by NMR and mass spectrometry. The substrate specificity of enzyme DOKDC is D-lysine before D-ornithine. STM2358, located in the same operon, has ornithine racemase activity. Phenol red assay [Phillips 2017]

References:
[Phillips 2017] Phillips, R.S.; Poteh, P.; Miller, K.A.; Hoover, T.R. STM2360 encodes a D-ornithine/D-lysine decarboxylase in Salmonella enterica serovar typhimurium (2017), Arch. Biochem. Biophys., 634, 83-87 .
[Phillips 2019] Phillips, R.S.; Poteh, P.; Krajcovic, D.; Miller, K.A.; Hoover, T.R. Crystal sructure of D-ornithine/D-lysine decarboxylase, a stereoinverting decarboxylase Implications for substrate specificity and stereospecificity of fold III decarboxylases (2019), Biochemistry, 58, 1038-1042 .